MNXR131992: peptide deformylase

Reaction: N-Formyl-Nle-NH(CH3) + H2O = Nle-NH(CH3) + formate
Not balanced or not checked.
EC numbers: 3.5.1.88 (peptide deformylase)

The same reaction in each source database:
- SABIO-RK 13376: H2O + N-Formyl-Nle-NH(CH3) = Formate + Nle-NH(CH3)
